Pathway figure: Representative metabolites pathway changes in HXK3 transgenic lines of Arabidopsis thaliana plant growing under optimal condition
Paper: Prunus Hexokinase 3 genes alter primary C-metabolism and promote drought and salt stress tolerance in Arabidopsis transgenic plants. Jorge Pérez-Díaz, et al. Sci Rep. 2021;11:7098. PMC8007757, F7

Caption: Representative metabolites pathway changes in HXK3 transgenic lines of Arabidopsis thaliana plant growing under optimal condition. Amino acids, organic acids, sugars, and sugar alcohols were determined by GC/MS as described in M&M section. The full data sets from these metabolic profiling studies are additionally available in Supplementary Table . Data is normalized with its respective wild-type (Columbia-0) (to allow statistical assessment, individual plants from this set were normalized in the same way). The color code of the heat map is given at the log2 following the scale above the diagram. Different colors represent levels of metabolite fold change where red is increasing and blue is decreasing. Values are presented as means ± SE (n = 5). Asterisks indicate that the values from transgenic lines were determined by Student’s t test to be significantly different (P < 0.05) from the wild type.
